A KEGG ortholog group

Functional classification:
- KEGG Orthology (KO) > Brite Hierarchies > Protein families: signaling and cellular processes > Secretion system
- Secretion system > Type II secretion system > Tight adherence (Tad) export apparatus

Name of this ortholog: tight adherence protein E
KEGG ortholog K12513
Symbol: tadE

Cross-references:
- TC: 3.A.7.15

References:
- Nika JR et al. Haemophilus ducreyi requires the flp gene cluster for microcolony formation in vitro. Infect Immun 70:2965-75 (2002) doi:10.1128/IAI.70.6.2965-2975.2002
